MNXR115065: galactosylacylglycerol O-acyltransferase

Reaction: an acyl-[acyl-carrier protein] (MNXM729093) + a 2-acyl-3-O-(beta-D-galactosyl)-sn-glycerol (MNXM730719) = a soluble [acyl-carrier protein] (MNXM740695) + a 1,2-diacyl-3-O-(beta-D-galactopyranosyl)-sn-glycerol (MNXM741361)
Not balanced or not checked.
Compounds:
- an acyl-[acyl-carrier protein] (MNXM729093; metacycM:ACYL-ACP), C15H24N3O9PS*3, charge -1, SMILES [*]N[C@@H](COP(=O)([O-])OCC(C)(C)[C@@H](O)C(=O)NCCC(=O)NCCSC([*])=O)C([*])=O
- a 2-acyl-3-O-(beta-D-galactosyl)-sn-glycerol (MNXM730719; chebi:18063), C10H17O9*, charge 0, SMILES [*]C(=O)O[C@H](CO)CO[C@@H]1O[C@H](CO)[C@H](O)[C@H](O)[C@H]1O
- a soluble [acyl-carrier protein] (MNXM740695; metacycM:ACP), C14H25N3O8PS*2, charge -1, SMILES [*]N[C@@H](COP(=O)([O-])OCC(C)(C)[C@@H](O)C(=O)NCCC(=O)NCCS)C([*])=O
- a 1,2-diacyl-3-O-(beta-D-galactopyranosyl)-sn-glycerol (MNXM741361; metacycM:D-Galactosyl-12-diacyl-glycerols), C11H16O10*2, charge 0, SMILES [*]C(=O)OC[C@H](CO[C@@H]1O[C@H](CO)[C@H](O)[C@H](O)[C@H]1O)OC([*])=O
EC numbers: 2.3.1.141 (galactosylacylglycerol O-acyltransferase)

The same reaction in each source database:
- MetaCyc 2.3.1.141-RXN: an sn-3-D-galactosyl-sn-2-acylglycerol + an acyl-[acyl-carrier protein] = a soluble [acyl-carrier protein] + a 1,2-diacyl-3-O-(beta-D-galactopyranosyl)-sn-glycerol
